Ortholog: nucleoredoxin
KEGG ortholog K17609
Symbol: NXN
EC: 1.8.1.8

## Diseases
  Robinow syndrome (H00485)

## Functional classification
  KEGG Orthology (KO) > Brite Hierarchies > Protein families: metabolism > Protein phosphatases and associated proteins
  Enzymes > 1. Oxidoreductases > 1.8  Acting on a sulfur group of donors > 1.8.1  With NAD+ or NADP+ as acceptor > 1.8.1.8  protein-disulfide reductase
  Protein phosphatases and associated proteins > Protein serine/threonine phosphatases > Phosphoprotein phosphatases (PPPs) > Protein phosphatase-2 (PP2A) > Other PP2-interacting proteins

## Genes in model organisms
  Homo sapiens (human): NXNL2, NXN
  Mus musculus (house mouse): Nxn, Nxnl2
  Caenorhabditis elegans (nematode): C30H6.8, C32D5.8, C35B1.5, F29B9.5, trx-5, R05H5.3, T20D4.7, T28A11.13, Y52E8A.3
  Arabidopsis thaliana (thale cress): AT1G60420, AT4G31240
  Rattus norvegicus (rat): Nxn, Nxnl2
  Danio rerio (zebrafish): nxnl2, nxn
  Oryza sativa japonica (Japanese rice): OsJ_03740, OsJ_11206, OsJ_11208, 4336932

## References
  Lechward K et al. Interaction of nucleoredoxin with protein phosphatase 2A. FEBS Lett 580:3631-7 (2006) doi:10.1016/j.febslet.2006.04.101
